iAPECO1_1312: Transport, Outer Membrane Porin (part 1 of 2)
Organism: Escherichia coli APEC O1
271 reactions and 6 genes.

- UDP-D-glucuronate [extracellular space] <=> UDP-D-glucuronate [periplasm]. UDP-D-glucuronate transport via diffusion (extracellular to periplasm), encoded by APECO1_RS01370 or APECO1_RS04760 or APECO1_RS07795 or APECO1_RS12365. MetaNetX MNXR105066.
- 3,4-Dihydroxyphenylacetaldehyde [extracellular space] <=> 3,4-Dihydroxyphenylacetaldehyde [periplasm]. Dihydroxyphenylacetaldehyde transport via diffusion (extracellular to periplasm), encoded by APECO1_RS01370 or APECO1_RS04760 or APECO1_RS07795 or APECO1_RS12365. MetaNetX MNXR94848.
- Cytidine [extracellular space] <=> Cytidine [periplasm]. Cytidine transport via diffusion (extracellular to periplasm), encoded by APECO1_RS01370 or APECO1_RS04760 or APECO1_RS07795 or APECO1_RS12365. MetaNetX MNXR97043.
- 3 AMP [extracellular space] <=> 3 AMP [periplasm]. 3AMP transport via diffusion (extracellular to periplasm), encoded by APECO1_RS01370 or APECO1_RS04760 or APECO1_RS07795 or APECO1_RS12365. MetaNetX MNXR94857.
- 3 CMP [extracellular space] <=> 3 CMP [periplasm]. 3CMP transport via diffusion (extracellular to periplasm), encoded by APECO1_RS01370 or APECO1_RS04760 or APECO1_RS07795 or APECO1_RS12365. MetaNetX MNXR94861.
- Guanosine 3 phosphate [extracellular space] <=> Guanosine 3 phosphate [periplasm]. 3GMP transport via diffusion (extracellular to periplasm), encoded by APECO1_RS04760 or APECO1_RS07795 or APECO1_RS12365 or APECO1_RS01370. MetaNetX MNXR94868.
- D-Lactate [extracellular space] <=> D-Lactate [periplasm]. D-lactate transport via diffusion (extracellular to periplasm), encoded by APECO1_RS01370 or APECO1_RS04760 or APECO1_RS07795 or APECO1_RS12365. MetaNetX MNXR97840.
- GTP [extracellular space] <=> GTP [periplasm]. GTP transport via diffusion (extracellular to periplasm), encoded by APECO1_RS01370 or APECO1_RS04760 or APECO1_RS07795 or APECO1_RS12365. MetaNetX MNXR100462.
- UDPglucose [extracellular space] <=> UDPglucose [periplasm]. UDPglucose transport via diffusion (extracellular to periplasm), encoded by APECO1_RS01370 or APECO1_RS04760 or APECO1_RS07795 or APECO1_RS12365. MetaNetX MNXR143086.
- Hydrogen peroxide [extracellular space] <=> Hydrogen peroxide [periplasm]. Hydrogen peroxide transport via diffusion (external), encoded by APECO1_RS01370 or APECO1_RS04760 or APECO1_RS07795 or APECO1_RS12365. MetaNetX MNXR98640.
- Ornithine [extracellular space] <=> Ornithine [periplasm]. Ornithine transport via diffusion (extracellular to periplasm), encoded by APECO1_RS01370 or APECO1_RS04760 or APECO1_RS07795 or APECO1_RS12365. MetaNetX MNXR102223.
- Orotate [extracellular space] <=> Orotate [periplasm]. Orotate transport via diffusion (extracellular to periplasm), encoded by APECO1_RS12365 or APECO1_RS07795 or APECO1_RS04760 or APECO1_RS01370. MetaNetX MNXR102230.
- UMP [extracellular space] <=> UMP [periplasm]. UMP transport via diffusion (extracellular to periplasm), encoded by APECO1_RS04760 or APECO1_RS07795 or APECO1_RS12365 or APECO1_RS01370. Rhea 27927, 27929; MetaNetX MNXR105127.
- Hydrogen sulfide [extracellular space] <=> Hydrogen sulfide [periplasm]. H2s transport via diffusion (extracellular to periplasm), encoded by APECO1_RS01370 or APECO1_RS04760 or APECO1_RS07795 or APECO1_RS12365. MetaNetX MNXR100494.
- Hydrogen [extracellular space] <=> Hydrogen [periplasm]. Hydrogen transport via diffusion (extracellular to periplasm), encoded by APECO1_RS01370 or APECO1_RS04760 or APECO1_RS07795 or APECO1_RS12365. MetaNetX MNXR100495.
- 3-Hydroxypropanoate [extracellular space] <=> 3-Hydroxypropanoate [periplasm]. 3-hydroxypropionate transport via diffusion (extracellular to periplasm), encoded by APECO1_RS07795 or APECO1_RS04760 or APECO1_RS12365 or APECO1_RS01370. Rhea 34951, 34953; MetaNetX MNXR94904.
- D-Alanine [extracellular space] <=> D-Alanine [periplasm]. D-Alanine transport via diffusion (extracellular to periplasm), encoded by APECO1_RS01370 or APECO1_RS04760 or APECO1_RS07795 or APECO1_RS12365. MetaNetX MNXR95702.
- DAMP [extracellular space] <=> DAMP [periplasm]. DAMP transport via diffusion (extracellular to periplasm), encoded by APECO1_RS01370 or APECO1_RS04760 or APECO1_RS07795 or APECO1_RS12365. MetaNetX MNXR97136.
- Uracil [extracellular space] <=> Uracil [periplasm]. Uracil transport via diffusion (extracellular to periplasm), encoded by APECO1_RS01370 or APECO1_RS04760 or APECO1_RS07795 or APECO1_RS12365. Rhea 27320, 28622; MetaNetX MNXR105147.
- H2O [extracellular space] <=> H2O [periplasm]. H2O transport via diffusion (extracellular to periplasm), encoded by APECO1_RS04865 or APECO1_RS12365 or APECO1_RS01370 or APECO1_RS07300 or APECO1_RS07795 or APECO1_RS04760 (can also be spontaneous). Rhea 29668, 29669; MetaNetX MNXR98641.
- 1,5-Diaminopentane [extracellular space] <=> 1,5-Diaminopentane [periplasm]. 1,5-Diaminopentane transport via diffusion (extracellular to periplasm), encoded by APECO1_RS01370 or APECO1_RS04760 or APECO1_RS07795 or APECO1_RS12365. MetaNetX MNXR97147.
- Urea [extracellular space] <=> Urea [periplasm]. Urea transport via diffusion (extracellular to periplasm), encoded by APECO1_RS01370 or APECO1_RS04760 or APECO1_RS07795 or APECO1_RS12365. Rhea 32802, 32799; MetaNetX MNXR105156.
- 3-hydroxycinnamic acid [extracellular space] <=> 3-hydroxycinnamic acid [periplasm]. 3-hydroxycinnamic acid transport via diffusion (extracellular to periplasm), encoded by APECO1_RS01370 or APECO1_RS04760 or APECO1_RS07795 or APECO1_RS12365. MetaNetX MNXR100571.
- Phenylacetaldehyde [extracellular space] <=> Phenylacetaldehyde [periplasm]. Phenethylacetaldehyde transport via diffusion (extracellular to periplasm), encoded by APECO1_RS01370 or APECO1_RS04760 or APECO1_RS07795 or APECO1_RS12365. MetaNetX MNXR102312.
- 3-(3-hydroxy-phenyl)propionate [extracellular space] <=> 3-(3-hydroxy-phenyl)propionate [periplasm]. 3-(3-hydroxyphenyl)propionate transport via diffusion (extracellular to periplasm), encoded by APECO1_RS04760 or APECO1_RS07795 or APECO1_RS12365 or APECO1_RS01370. MetaNetX MNXR100697.
- 5-Dehydro-D-gluconate [extracellular space] <=> 5-Dehydro-D-gluconate [periplasm]. 5-Dehydro-D-gluconate transport via diffusion (extracellular to periplasm), encoded by APECO1_RS01370 or APECO1_RS04760 or APECO1_RS12365 or APECO1_RS07795. MetaNetX MNXR95067.
- Decanoate (n-C10:0) [extracellular space] <=> Decanoate (n-C10:0) [periplasm]. Decanoate transport via diffusion (extracellular to periplasm), encoded by APECO1_RS01370 or APECO1_RS04760 or APECO1_RS07795 or APECO1_RS12365. MetaNetX MNXR97181.
- DCMP [extracellular space] <=> DCMP [periplasm]. DCMP transport via diffusion (extracellular to periplasm), encoded by APECO1_RS01370 or APECO1_RS04760 or APECO1_RS07795 or APECO1_RS12365. MetaNetX MNXR97186.
- L-Valine [extracellular space] <=> L-Valine [periplasm]. L-valine transport via diffusion (extracellular to periplasm), encoded by APECO1_RS01370 or APECO1_RS04760 or APECO1_RS07795 or APECO1_RS12365. Rhea 29706, 29703; MetaNetX MNXR105190.
- Mercury charged 2 [extracellular space] <=> Mercury charged 2 [periplasm]. Mercury (Hg+2) transport via diffusion (extracellular to periplasm), encoded by APECO1_RS01370 or APECO1_RS04760 or APECO1_RS07795 or APECO1_RS12365. Rhea 32815, 32817; MetaNetX MNXR100625.
- Xanthine [extracellular space] <=> Xanthine [periplasm]. Xanthine transport via diffusion (extracellular to periplasm), encoded by APECO1_RS01370 or APECO1_RS04760 or APECO1_RS07795 or APECO1_RS12365. MetaNetX MNXR105226.
- 2-Dehydro-3-deoxy-D-gluconate [extracellular space] <=> 2-Dehydro-3-deoxy-D-gluconate [periplasm]. 2-dehydro-3-deoxy-D-gluconate transport via diffusion (extracellular to periplasm), encoded by APECO1_RS04760 or APECO1_RS07795 or APECO1_RS12365 or APECO1_RS01370. MetaNetX MNXR138208.
- Xanthosine 5'-phosphate [extracellular space] <=> Xanthosine 5'-phosphate [periplasm]. XMP transport via diffusion (extracellular to periplasm), encoded by APECO1_RS01370 or APECO1_RS04760 or APECO1_RS07795 or APECO1_RS12365. MetaNetX MNXR105231.
- L-alanine-D-glutamate-meso-2,6-diaminoheptanedioate [extracellular space] <=> L-alanine-D-glutamate-meso-2,6-diaminoheptanedioate [periplasm]. LalaDgluMdap (tripeptide) transport via diffusion (extracellular to periplasm), encoded by APECO1_RS01370 or APECO1_RS04760 or APECO1_RS07795 or APECO1_RS12365. MetaNetX MNXR94971.
- Xanthosine [extracellular space] <=> Xanthosine [periplasm]. Xanthosine transport via diffusion (extracellular to periplasm), encoded by APECO1_RS01370 or APECO1_RS04760 or APECO1_RS07795 or APECO1_RS12365. MetaNetX MNXR105247.
- 5-Methylthio-D-ribose [extracellular space] <=> 5-Methylthio-D-ribose [periplasm]. 5-Methylthio-D-ribose transport via proton diffusion (extracellular to periplasm), encoded by APECO1_RS07795 or APECO1_RS04760 or APECO1_RS12365 or APECO1_RS01370. Rhea 34955, 34958; MetaNetX MNXR95091.
- Phenethylamine [extracellular space] <=> Phenethylamine [periplasm]. Phenethylamine transport via diffusion (extracellular to periplasm), encoded by APECO1_RS01370 or APECO1_RS04760 or APECO1_RS07795 or APECO1_RS12365. Rhea 29745, 29744; MetaNetX MNXR102462.
- L-Xylulose [extracellular space] <=> L-Xylulose [periplasm]. L-xylulose transport via diffusion (extracellular to periplasm), encoded by APECO1_RS01370 or APECO1_RS04760 or APECO1_RS07795 or APECO1_RS12365. MetaNetX MNXR138931.
- D-Xylose [extracellular space] <=> D-Xylose [periplasm]. D-xylose transport via diffusion (extracellular to periplasm), encoded by APECO1_RS01370 or APECO1_RS04760 or APECO1_RS07795 or APECO1_RS12365. MetaNetX MNXR105270.
- Hexanoate (n-C6:0) [extracellular space] <=> Hexanoate (n-C6:0) [periplasm]. Hexanoate transport via diffusion (extracellular to periplasm), encoded by APECO1_RS12365 or APECO1_RS01370 or APECO1_RS04760 or APECO1_RS07795. MetaNetX MNXR100750.
- Zinc [extracellular space] <=> Zinc [periplasm]. Zinc (Zn+2) transport via diffusion (extracellular to periplasm), encoded by APECO1_RS01370 or APECO1_RS04760 or APECO1_RS07795 or APECO1_RS12365. Rhea 29353, 29351; MetaNetX MNXR105280.
- Hypoxanthine [extracellular space] <=> Hypoxanthine [periplasm]. Hypoxanthine transport via diffusion (extracellular to periplasm), encoded by APECO1_RS01370 or APECO1_RS04760 or APECO1_RS07795 or APECO1_RS12365. MetaNetX MNXR100749.
- 3 UMP [extracellular space] <=> 3 UMP [periplasm]. 3UMP transport via diffusion (extracellular to periplasm), encoded by APECO1_RS01370 or APECO1_RS04760 or APECO1_RS07795 or APECO1_RS12365. MetaNetX MNXR94983.
- 4-Hydroxyphenylacetaldehyde [extracellular space] <=> 4-Hydroxyphenylacetaldehyde [periplasm]. 4-hydroxyphenylacetaldehyde transport via diffusion (extracellular to periplasm), encoded by APECO1_RS01370 or APECO1_RS04760 or APECO1_RS07795 or APECO1_RS12365. MetaNetX MNXR95017.
- DGMP [extracellular space] <=> DGMP [periplasm]. DGMP transport via diffusion (extracellular to periplasm), encoded by APECO1_RS01370 or APECO1_RS04760 or APECO1_RS07795 or APECO1_RS12365. MetaNetX MNXR97322.
- Deoxyguanosine [extracellular space] <=> Deoxyguanosine [periplasm]. Deoxyguanosine transport via diffusion (extracellular to periplasm), encoded by APECO1_RS01370 or APECO1_RS04760 or APECO1_RS07795 or APECO1_RS12365. MetaNetX MNXR97324.
- H+ [extracellular space] <=> H+ [periplasm]. Proton transport via diffusion (extracellular to periplasm), encoded by APECO1_RS04760 or APECO1_RS07795 or APECO1_RS12365 or APECO1_RS01370. Rhea 34980, 34981; MetaNetX MNXR100765.
- 4-Aminobutanoate [extracellular space] <=> 4-Aminobutanoate [periplasm]. 4-aminobutyrate transport via diffusion (extracellular to periplasm), encoded by APECO1_RS01370 or APECO1_RS04760 or APECO1_RS07795 or APECO1_RS12365. Rhea 35035, 35036; MetaNetX MNXR94993.
- L-Histidine [extracellular space] <=> L-Histidine [periplasm]. L-histidine transport via diffusion (extracellular to periplasm), encoded by APECO1_RS01370 or APECO1_RS04760 or APECO1_RS07795 or APECO1_RS12365. MetaNetX MNXR100649.
- L-Homoserine [extracellular space] <=> L-Homoserine [periplasm]. L-homoserine transport via diffusion (extracellular to periplasm), encoded by APECO1_RS01370 or APECO1_RS04760 or APECO1_RS07795 or APECO1_RS12365. MetaNetX MNXR100678.
- L-alanine-D-glutamate-meso-2,6-diaminoheptanedioate-D-alanine [extracellular space] <=> L-alanine-D-glutamate-meso-2,6-diaminoheptanedioate-D-alanine [periplasm]. LalaDgluMdapDala (pentapeptide) transport via diffusion (extracellular to periplasm), encoded by APECO1_RS01370 or APECO1_RS04760 or APECO1_RS07795 or APECO1_RS12365. MetaNetX MNXR95051.
- Dihydroxyacetone [extracellular space] <=> Dihydroxyacetone [periplasm]. Dihydroxyacetone transport via diffusion (extracellular to periplasm), encoded by APECO1_RS01370 or APECO1_RS04760 or APECO1_RS07795 or APECO1_RS12365. MetaNetX MNXR97367.
- L-Phenylalanine [extracellular space] <=> L-Phenylalanine [periplasm]. L-phenylalanine transport via diffusion (extracellular to periplasm), encoded by APECO1_RS01370 or APECO1_RS04760 or APECO1_RS07795 or APECO1_RS12365. Rhea 27952, 27951; MetaNetX MNXR102637.
- Phosphate [extracellular space] <=> Phosphate [periplasm]. Phosphate transport via diffusion (extracellular to periplasm), encoded by APECO1_RS01370 or APECO1_RS04760 or APECO1_RS07795 or APECO1_RS12365. Rhea 32824, 32826; MetaNetX MNXR102871.
- Potassium [extracellular space] <=> Potassium [periplasm]. Potassium transport via diffusion (extracellular to periplasm), encoded by APECO1_RS01370 or APECO1_RS04760 or APECO1_RS07795 or APECO1_RS12365. Rhea 29463, 29464; MetaNetX MNXR100950.
- DIMP C10H12N4O7P [extracellular space] <=> DIMP C10H12N4O7P [periplasm]. DIMP transport via diffusion (extracellular to periplasm), encoded by APECO1_RS01370 or APECO1_RS04760 or APECO1_RS07795 or APECO1_RS12365. MetaNetX MNXR97463.
- Deoxyinosine [extracellular space] <=> Deoxyinosine [periplasm]. Deoxyinosine transport via diffusion (extracellular to periplasm), encoded by APECO1_RS01370 or APECO1_RS04760 or APECO1_RS07795 or APECO1_RS12365. MetaNetX MNXR97466.
- L-Idonate [extracellular space] <=> L-Idonate [periplasm]. L-idonate transport via diffusion (extracellular to periplasm), encoded by APECO1_RS01370 or APECO1_RS04760 or APECO1_RS07795 or APECO1_RS12365. MetaNetX MNXR100804.
- Acetoacetate [extracellular space] <=> Acetoacetate [periplasm]. Acetoacetate transport via diffusion (extracellular to periplasm), encoded by APECO1_RS01370 or APECO1_RS04760 or APECO1_RS07795 or APECO1_RS12365. Rhea 29753, 29752; MetaNetX MNXR95208.
- Acetaldehyde [extracellular space] <=> Acetaldehyde [periplasm]. Acetaldehyde transport via diffusion (extracellular to periplasm), encoded by APECO1_RS01370 or APECO1_RS04760 or APECO1_RS07795 or APECO1_RS12365. MetaNetX MNXR95212.
- Dimethyl sulfoxide [extracellular space] <=> Dimethyl sulfoxide [periplasm]. Dimethyl sulfoxide transport via diffusion (extracellular to periplasm), encoded by APECO1_RS01370 or APECO1_RS04760 or APECO1_RS07795 or APECO1_RS12365. Rhea 29700, 29701; MetaNetX MNXR97533.
- Dimethyl sulfide [extracellular space] <=> Dimethyl sulfide [periplasm]. Dimethyl sulfide transport via diffusion (extracellular to periplasm), encoded by APECO1_RS01370 or APECO1_RS04760 or APECO1_RS07795 or APECO1_RS12365. MetaNetX MNXR97534.
- L-Isoleucine [extracellular space] <=> L-Isoleucine [periplasm]. L-isoleucine transport via diffusion (extracellular to periplasm), encoded by APECO1_RS01370 or APECO1_RS04760 or APECO1_RS07795 or APECO1_RS12365. MetaNetX MNXR100824.
- N-Acetyl-D-galactosamine 1-phosphate [extracellular space] <=> N-Acetyl-D-galactosamine 1-phosphate [periplasm]. N-acetyl-D-galactosamine 1-phosphate transport via diffusion (extracellular to periplasm), encoded by APECO1_RS01370 or APECO1_RS04760 or APECO1_RS07795 or APECO1_RS12365. MetaNetX MNXR95234.
- L-Lactate [extracellular space] <=> L-Lactate [periplasm]. L-lactate transport via diffusion (extracellular to periplasm), encoded by APECO1_RS04760 or APECO1_RS07795 or APECO1_RS12365 or APECO1_RS01370. Rhea 34989, 34988; MetaNetX MNXR100999.
- L-alanine-D-glutamate [extracellular space] <=> L-alanine-D-glutamate [periplasm]. L-alanyl-D-glutamate transport via diffusion (extracellular to periplasm), encoded by APECO1_RS12365 or APECO1_RS07795 or APECO1_RS01370 or APECO1_RS04760. Rhea 35127, 35128; MetaNetX MNXR101003.
- L-alanine-L-glutamate [extracellular space] <=> L-alanine-L-glutamate [periplasm]. L-alanyl-L-glutamate transport via diffusion (extracellular to periplasm), encoded by APECO1_RS12365 or APECO1_RS07795 or APECO1_RS01370 or APECO1_RS04760. Rhea 35136, 35137; MetaNetX MNXR101005.
- N-Acetyl-D-galactosamine [extracellular space] <=> N-Acetyl-D-galactosamine [periplasm]. N-acetyl-D-galactosamine transport via diffusion (extracellular to periplasm), encoded by APECO1_RS01370 or APECO1_RS04760 or APECO1_RS07795 or APECO1_RS12365. MetaNetX MNXR95244.
- Dopamine [extracellular space] <=> Dopamine [periplasm]. Dopamine transport via diffusion (extracellular to periplasm), encoded by APECO1_RS01370 or APECO1_RS04760 or APECO1_RS07795 or APECO1_RS12365. MetaNetX MNXR97758.
- O-Acetyl-L-serine [extracellular space] <=> O-Acetyl-L-serine [periplasm]. O-Acetyl-L-serine transport via diffusion (extracellular to periplasm), encoded by APECO1_RS07795 or APECO1_RS12365 or APECO1_RS01370 or APECO1_RS04760. Rhea 29659, 29660; MetaNetX MNXR95416.
- Acetate [extracellular space] <=> Acetate [periplasm]. Acetate transport via diffusion (extracellular to periplasm), encoded by APECO1_RS01370 or APECO1_RS04760 or APECO1_RS07795 or APECO1_RS12365. Rhea 27817, 27814; MetaNetX MNXR95431.
- Lactose [extracellular space] <=> Lactose [periplasm]. Lactose transport via diffusion (extracellular to periplasm), encoded by APECO1_RS01370 or APECO1_RS04760 or APECO1_RS07795 or APECO1_RS12365. MetaNetX MNXR101027.
- Adenine [extracellular space] <=> Adenine [periplasm]. Adenine transport via diffusion (extracellular to periplasm), encoded by APECO1_RS01370 or APECO1_RS04760 or APECO1_RS07795 or APECO1_RS12365. MetaNetX MNXR95445.
- L-Leucine [extracellular space] <=> L-Leucine [periplasm]. L-leucine transport via diffusion (extracellular to periplasm), encoded by APECO1_RS01370 or APECO1_RS04760 or APECO1_RS07795 or APECO1_RS12365. MetaNetX MNXR101057.
- (R)-Pantothenate [extracellular space] <=> (R)-Pantothenate [periplasm]. Pantothenate transport via diffusion (extracellular to periplasm), encoded by APECO1_RS01370 or APECO1_RS04760 or APECO1_RS07795 or APECO1_RS12365. Rhea 34978, 34975; MetaNetX MNXR103051.
- Lipoate [extracellular space] <=> Lipoate [periplasm]. Lipoate transport via diffusion (extracellular to periplasm), encoded by APECO1_RS07795 or APECO1_RS12365 or APECO1_RS04760 or APECO1_RS01370. Rhea 29755, 29758; MetaNetX MNXR101092.
- Propanal [extracellular space] <=> Propanal [periplasm]. Propanal transport via diffusion (extracellular to periplasm), encoded by APECO1_RS01370 or APECO1_RS04760 or APECO1_RS07795 or APECO1_RS12365. MetaNetX MNXR103071.
- Propionate (n-C3:0) [extracellular space] <=> Propionate (n-C3:0) [periplasm]. Propionate transport via diffusion, encoded by APECO1_RS07795 or APECO1_RS04760 or APECO1_RS12365 or APECO1_RS01370. MetaNetX MNXR103094.
- Ethanolamine [extracellular space] <=> Ethanolamine [periplasm]. Ethanolamine transport via diffusion (extracellular), encoded by APECO1_RS01370 or APECO1_RS04760 or APECO1_RS07795 or APECO1_RS12365. Rhea 32750, 32749; MetaNetX MNXR97974.
- Ethanesulfonate [extracellular space] <=> Ethanesulfonate [periplasm]. Ethanesulfonate transport via diffusion (extracellular to periplasm), encoded by APECO1_RS01370 or APECO1_RS04760 or APECO1_RS07795 or APECO1_RS12365. MetaNetX MNXR97978.
- N-Acetyl-D-glucosamine 1-phosphate [extracellular space] <=> N-Acetyl-D-glucosamine 1-phosphate [periplasm]. N-acetyl-D-glucosamine 1-phosphate transport via diffusion (extracellular to periplasm), encoded by APECO1_RS01370 or APECO1_RS04760 or APECO1_RS07795 or APECO1_RS12365. MetaNetX MNXR95246.
- Doxorubicin [extracellular space] <=> Doxorubicin [periplasm]. Doxorubicin transport via diffusion (extracellular to periplasm), encoded by APECO1_RS07795 or APECO1_RS12365 or APECO1_RS04760 or APECO1_RS01370. Rhea 35079, 35081; MetaNetX MNXR97760.
- IMP [extracellular space] <=> IMP [periplasm]. IMP transport via diffusion (extracellular to periplasm), encoded by APECO1_RS01370 or APECO1_RS04760 or APECO1_RS07795 or APECO1_RS12365. MetaNetX MNXR100831.
- Indole [extracellular space] <=> Indole [periplasm]. Indole transport via diffusion (extracellular to periplasm), encoded by APECO1_RS01370 or APECO1_RS04760 or APECO1_RS07795 or APECO1_RS12365. MetaNetX MNXR100836.
- N-Acetyl-D-glucosamine [extracellular space] <=> N-Acetyl-D-glucosamine [periplasm]. N-Acetyl-D-glucosamine transport via diffusion (extracellular to periplasm), encoded by APECO1_RS01370 or APECO1_RS04760 or APECO1_RS07795 or APECO1_RS12365. MetaNetX MNXR95252.
- Myo-Inositol [extracellular space] <=> Myo-Inositol [periplasm]. Inositol transport via diffusion (extracellular to periplasm), encoded by APECO1_RS01370 or APECO1_RS04760 or APECO1_RS07795 or APECO1_RS12365. Rhea 32867, 32869; MetaNetX MNXR100848.
- D-Serine [extracellular space] <=> D-Serine [periplasm]. D-serine transport via diffusion (extracellular to periplasm), encoded by APECO1_RS01370 or APECO1_RS04760 or APECO1_RS07795 or APECO1_RS12365. Rhea 29457, 29456; MetaNetX MNXR97799.
- N-Acetyl-D-mannosamine [extracellular space] <=> N-Acetyl-D-mannosamine [periplasm]. N-acetyl-D-mannosamine transport via diffusion (extracellular to periplasm), encoded by APECO1_RS01370 or APECO1_RS04760 or APECO1_RS07795 or APECO1_RS12365. MetaNetX MNXR95277.
- DTMP [extracellular space] <=> DTMP [periplasm]. DTMP transport via diffusion (extracellular to periplasm), encoded by APECO1_RS01370 or APECO1_RS04760 or APECO1_RS07795 or APECO1_RS12365. MetaNetX MNXR97806.
- N-Acetylmuramate [extracellular space] => N-Acetylmuramate [periplasm]. N-acetylmuramate transport via diffusion (extracellular to periplasm), encoded by APECO1_RS01370 or APECO1_RS04760 or APECO1_RS07795 or APECO1_RS12365. MetaNetX MNXR95279.
- DUMP [extracellular space] <=> DUMP [periplasm]. DUMP transport via diffusion (extracellular to periplasm), encoded by APECO1_RS01370 or APECO1_RS04760 or APECO1_RS07795 or APECO1_RS12365. MetaNetX MNXR97813.
- Isethionic acid [extracellular space] <=> Isethionic acid [periplasm]. Isethionate transport via diffusion (extracellular to periplasm), encoded by APECO1_RS01370 or APECO1_RS04760 or APECO1_RS07795 or APECO1_RS12365. MetaNetX MNXR100881.
- Ethanol [extracellular space] <=> Ethanol [periplasm]. Ethanol transport via diffusion (extracellular to periplasm), encoded by APECO1_RS01370 or APECO1_RS04760 or APECO1_RS07795 or APECO1_RS12365. Rhea 35269, 35267; MetaNetX MNXR97980.
- D-Fructose 6-phosphate [extracellular space] <=> D-Fructose 6-phosphate [periplasm]. Fructose 6-phosphate transport via diffusion (extracellular to periplasm), encoded by APECO1_RS01370 or APECO1_RS04760 or APECO1_RS07795 or APECO1_RS12365. MetaNetX MNXR99076.
- Agmatine [extracellular space] <=> Agmatine [periplasm]. Agmatine transport via diffusion (extracellular to periplasm), encoded by APECO1_RS01370 or APECO1_RS04760 or APECO1_RS07795 or APECO1_RS12365. MetaNetX MNXR95556.
- Phenylpropanoate [extracellular space] <=> Phenylpropanoate [periplasm]. 3-phenylpropionate transport via diffusion (extracellular to periplasm), encoded by APECO1_RS01370 or APECO1_RS04760 or APECO1_RS07795 or APECO1_RS12365. Rhea 29748, 29750; MetaNetX MNXR103136.
- Phosphonate [extracellular space] <=> Phosphonate [periplasm]. Phosphonate transport via diffusion (extracellular to periplasm), encoded by APECO1_RS01370 or APECO1_RS04760 or APECO1_RS07795 or APECO1_RS12365. MetaNetX MNXR103151.
- 2-Oxoglutarate [extracellular space] <=> 2-Oxoglutarate [periplasm]. Alpha-ketoglutarate transport via diffusion (extracellular to periplasm), encoded by APECO1_RS01370 or APECO1_RS04760 or APECO1_RS07795 or APECO1_RS12365. MetaNetX MNXR95663.
- L-Prolinylglycine [extracellular space] <=> L-Prolinylglycine [periplasm]. L-Prolinylglycine transport via diffusion (extracellular to periplasm), encoded by APECO1_RS01370 or APECO1_RS04760 or APECO1_RS07795 or APECO1_RS12365. MetaNetX MNXR103191.
- D-Alanyl-D-alanine [extracellular space] <=> D-Alanyl-D-alanine [periplasm]. D-alanyl-D-alanine (DalaDala) transport via diffusion (extracellular to periplasm), encoded by APECO1_RS01370 or APECO1_RS04760 or APECO1_RS07795 or APECO1_RS12365. MetaNetX MNXR95679.
- L-Proline [extracellular space] <=> L-Proline [periplasm]. L-proline transport via diffusion (extracellular to periplasm), encoded by APECO1_RS07795 or APECO1_RS12365 or APECO1_RS01370 or APECO1_RS04760. MetaNetX MNXR103213.
- Psicoselysine [extracellular space] <=> Psicoselysine [periplasm]. Psicoselysine transporter via diffusion (extracellular), encoded by APECO1_RS12365 or APECO1_RS07795 or APECO1_RS01370 or APECO1_RS04760. Rhea 28450, 28453; MetaNetX MNXR103228.
- Allantoin [extracellular space] <=> Allantoin [periplasm]. Allantoin transport via diffusion (extracellular to periplasm), encoded by APECO1_RS01370 or APECO1_RS04760 or APECO1_RS07795 or APECO1_RS12365. MetaNetX MNXR95771.
- L-Lysine [extracellular space] <=> L-Lysine [periplasm]. L-lysine transport via diffusion (extracellular to periplasm), encoded by APECO1_RS01370 or APECO1_RS04760 or APECO1_RS07795 or APECO1_RS12365. MetaNetX MNXR101269.
- D-Allose [extracellular space] <=> D-Allose [periplasm]. Allose transport via diffusion (extracellular to periplasm), encoded by APECO1_RS01370 or APECO1_RS04760 or APECO1_RS07795 or APECO1_RS12365. MetaNetX MNXR95776.
- L-Lyxose [extracellular space] <=> L-Lyxose [periplasm]. L-Lyxose transport via diffusion (extracellular to periplasm), encoded by APECO1_RS01370 or APECO1_RS04760 or APECO1_RS07795 or APECO1_RS12365. MetaNetX MNXR101272.
- Fe2+ [extracellular space] <=> Fe2+ [periplasm]. Iron (II) transport via diffusion (extracellular to periplasm), encoded by APECO1_RS01370 or APECO1_RS04760 or APECO1_RS07795 or APECO1_RS12365. Rhea 28488, 28487; MetaNetX MNXR99505.
- D-Malate [extracellular space] <=> D-Malate [periplasm]. D-Malate transport via diffusion (extracellular to periplasm), encoded by APECO1_RS12365 or APECO1_RS07795 or APECO1_RS01370 or APECO1_RS04760. MetaNetX MNXR101341.
- Putrescine [extracellular space] <=> Putrescine [periplasm]. Putrescine transport via diffusion (extracellular to periplasm), encoded by APECO1_RS01370 or APECO1_RS04760 or APECO1_RS07795 or APECO1_RS12365. MetaNetX MNXR103339.
- Formaldehyde [extracellular space] <=> Formaldehyde [periplasm]. Formaldehyde transport via diffusion (extracellular to periplasm), encoded by APECO1_RS01370 or APECO1_RS04760 or APECO1_RS07795 or APECO1_RS12365. MetaNetX MNXR99238.
- L-Alanine [extracellular space] <=> L-Alanine [periplasm]. L-alanine transport via diffusion (extracellular to periplasm), encoded by APECO1_RS01370 or APECO1_RS04760 or APECO1_RS07795 or APECO1_RS12365. MetaNetX MNXR95706.
- Iron (Fe3+) [extracellular space] <=> Iron (Fe3+) [periplasm]. Iron (III) transport via diffusion (extracellular to periplasm), encoded by APECO1_RS01370 or APECO1_RS04760 or APECO1_RS07795 or APECO1_RS12365. Rhea 34973, 34972; MetaNetX MNXR99522.
- Pyridoxamine [extracellular space] <=> Pyridoxamine [periplasm]. Pyridoxamine transport via diffusion (extracellular), encoded by APECO1_RS12365 or APECO1_RS04760 or APECO1_RS07795 or APECO1_RS01370. Rhea 28468, 28467; MetaNetX MNXR103358.
- AMP [extracellular space] <=> AMP [periplasm]. AMP transport via diffusion (extracellular to periplasm), encoded by APECO1_RS12365 or APECO1_RS04760 or APECO1_RS07795 or APECO1_RS01370. MetaNetX MNXR95830.
- O-Phospho-L-serine [extracellular space] <=> O-Phospho-L-serine [periplasm]. Phospho-L-serine transport via diffusion (extracellular to periplasm), encoded by APECO1_RS01370 or APECO1_RS04760 or APECO1_RS07795 or APECO1_RS12365. MetaNetX MNXR103246.
- N-Acetyl-D-glucosamine(anhydrous)N-Acetylmuramic acid [extracellular space] <=> N-Acetyl-D-glucosamine(anhydrous)N-Acetylmuramic acid [periplasm]. GlcNAc-anhMurNAc transport via diffusion (extracellular to periplasm), encoded by APECO1_RS01370 or APECO1_RS04760 or APECO1_RS07795 or APECO1_RS12365. MetaNetX MNXR95839.
- Pyridoxine [extracellular space] <=> Pyridoxine [periplasm]. Pyridoxine transport via diffusion (extracellular), encoded by APECO1_RS12365 or APECO1_RS04760 or APECO1_RS07795 or APECO1_RS01370. Rhea 28472, 28470; MetaNetX MNXR103364.
- L-Malate [extracellular space] <=> L-Malate [periplasm]. Malate transport via diffusion (extracellular to periplasm), encoded by APECO1_RS01370 or APECO1_RS04760 or APECO1_RS07795 or APECO1_RS12365. MetaNetX MNXR101367.
- Pyridoxal [extracellular space] <=> Pyridoxal [periplasm]. Pyridoxal transport via diffusion (extracellular), encoded by APECO1_RS12365 or APECO1_RS04760 or APECO1_RS07795 or APECO1_RS01370. Rhea 28462, 28465; MetaNetX MNXR103370.
- D-Fructose [extracellular space] <=> D-Fructose [periplasm]. D-fructose transport via diffusion (extracellular to periplasm), encoded by APECO1_RS01370 or APECO1_RS04760 or APECO1_RS07795 or APECO1_RS12365. MetaNetX MNXR99663.
- L-Methionine Sulfoxide [extracellular space] <=> L-Methionine Sulfoxide [periplasm]. L-methionine S-oxide diffusion (extracellular), encoded by APECO1_RS01370 or APECO1_RS04760 or APECO1_RS07795 or APECO1_RS12365. MetaNetX MNXR101483.
- L-Fucose [extracellular space] <=> L-Fucose [periplasm]. L-fucose transport via diffusion (extracellular to periplasm), encoded by APECO1_RS01370 or APECO1_RS04760 or APECO1_RS07795 or APECO1_RS12365. MetaNetX MNXR99704.
- L-methionine-R-sulfoxide [extracellular space] <=> L-methionine-R-sulfoxide [periplasm]. L-methionine R-oxide diffusion (extracellular), encoded by APECO1_RS01370 or APECO1_RS04760 or APECO1_RS07795 or APECO1_RS12365. MetaNetX MNXR138593.
- D Arabinose [extracellular space] <=> D Arabinose [periplasm]. D-arabinose transport via diffusion (extracellular to periplasm), encoded by APECO1_RS01370 or APECO1_RS04760 or APECO1_RS07795 or APECO1_RS12365. MetaNetX MNXR95912.
- D-Mannose 6-phosphate [extracellular space] <=> D-Mannose 6-phosphate [periplasm]. Mannose 6-phosphate transport via diffusion (extracellular to periplasm), encoded by APECO1_RS01370 or APECO1_RS04760 or APECO1_RS07795 or APECO1_RS12365. MetaNetX MNXR101385.
- 2(alpha-D-Mannosyl)-D-glycerate [extracellular space] <=> 2(alpha-D-Mannosyl)-D-glycerate [periplasm]. 2-O-alpha-mannosyl-D-glycerate transport via diffusion (extracellular to periplasm), encoded by APECO1_RS01370 or APECO1_RS04760 or APECO1_RS07795 or APECO1_RS12365. MetaNetX MNXR101395.
- L-Arginine [extracellular space] <=> L-Arginine [periplasm]. L-arginine transport via diffusion (extracellular to periplasm), encoded by APECO1_RS01370 or APECO1_RS04760 or APECO1_RS07795 or APECO1_RS12365. Rhea 32145, 32143; MetaNetX MNXR95951.
- Fumarate [extracellular space] <=> Fumarate [periplasm]. Fumarate transport via diffusion (extracellular to periplasm), encoded by APECO1_RS01370 or APECO1_RS04760 or APECO1_RS07795 or APECO1_RS12365. MetaNetX MNXR99715.
- L-Ascorbate [extracellular space] <=> L-Ascorbate [periplasm]. L-ascorbate transport via diffusion (extracellular to periplasm), encoded by APECO1_RS01370 or APECO1_RS04760 or APECO1_RS07795 or APECO1_RS12365. MetaNetX MNXR138070.
- Fusidic acid [extracellular space] <=> Fusidic acid [periplasm]. Fusidic acid transport via diffusion (extracellular to periplasm), encoded by APECO1_RS07795 or APECO1_RS12365 or APECO1_RS04760 or APECO1_RS01370. Rhea 35106, 35105; MetaNetX MNXR99717.
- L-Methionine [extracellular space] <=> L-Methionine [periplasm]. L-methionine transport via diffusion (extracellular to periplasm), encoded by APECO1_RS01370 or APECO1_RS04760 or APECO1_RS07795 or APECO1_RS12365. MetaNetX MNXR101493.
- Magnesium [extracellular space] <=> Magnesium [periplasm]. Magnesium (Mg+2) transport via diffusion (extracellular to periplasm), encoded by APECO1_RS01370 or APECO1_RS04760 or APECO1_RS07795 or APECO1_RS12365. Rhea 29827, 29828; MetaNetX MNXR101507.
- D-Glucose 1-phosphate [extracellular space] <=> D-Glucose 1-phosphate [periplasm]. D-glucose 1-phosphate transport via diffusion, encoded by APECO1_RS01370 or APECO1_RS04760 or APECO1_RS07795 or APECO1_RS12365. MetaNetX MNXR99849.
- Pyruvate [extracellular space] <=> Pyruvate [periplasm]. Pyruvate transport via diffusion (extracellular to periplasm), encoded by APECO1_RS01370 or APECO1_RS04760 or APECO1_RS07795 or APECO1_RS12365. MetaNetX MNXR103384.
- D-Mannose [extracellular space] <=> D-Mannose [periplasm]. D-mannose transport via diffusion (extracellular to periplasm), encoded by APECO1_RS01370 or APECO1_RS04760 or APECO1_RS07795 or APECO1_RS12365. MetaNetX MNXR101402.
- Quinate [extracellular space] <=> Quinate [periplasm]. Quinate transport via diffusion (extracellular to periplasm), encoded by APECO1_RS12365 or APECO1_RS07795 or APECO1_RS01370 or APECO1_RS04760. Rhea 35197, 35195; MetaNetX MNXR103397.